solute carrier family 26 (chloride anion exchanger), member 3
KEGG ortholog K14078
Symbol: SLC26A3, DRA

## Pathways
  Pancreatic secretion (map04972)
  Mineral absorption (map04978)

## Diseases
  Congenital diarrhea (H01174)

## Functional classification
  KEGG Orthology (KO) > Brite Hierarchies > Protein families: signaling and cellular processes > Transporters
  Transporters > Solute carrier family (SLC) > SLC26: Multifunctional anion exchanger

## Genes in model organisms
  Homo sapiens (human): SLC26A3
  Mus musculus (house mouse): Slc26a3
  Rattus norvegicus (rat): Slc26a3
  Danio rerio (zebrafish): slc26a3.2, slc26a3.1

## Cross-references
  GO: 0008271 0015301
  TC: 2.A.53.2.3

## References
  Schweinfest CW et al. Identification of a colon mucosa gene that is down-regulated in colon adenomas and adenocarcinomas. Proc Natl Acad Sci U S A 90:4166-70 (1993) PMID:7683425
  Ohana E et al. Diverse transport modes by the solute carrier 26 family of anion transporters. J Physiol 587:2179-85 (2009) doi:10.1113/jphysiol.2008.164863
  Dorwart MR et al. The solute carrier 26 family of proteins in epithelial ion transport. Physiology (Bethesda) 23:104-14 (2008) doi:10.1152/physiol.00037.2007
